psoriasis
Homo sapiens, PhosphoSitePlus disease-associated sites

Proteins with increased modification (3):
- EIF4E (eukaryotic translation initiation factor 4E): S209-p increased (in lesional, but not in nonlesional, plaque-type psoriatic skin); PMID 19663871
- EIF4EBP1 (eukaryotic translation initiation factor 4E binding protein 1): T46-p increased (in lesional, but not in nonlesional, plaque-type psoriatic skin); T37-p increased (in lesional, but not in nonlesional, plaque-type psoriatic skin); PMID 19663871
- MAPK14 (mitogen-activated protein kinase 14): Y323-p increased; PMID 24863062

Proteins with changes both ways (2):
- RPS6KA1 (ribosomal protein S6 kinase A1): T573-p increased (increase in western blot and in nuclei in lesion skin); S380-p decreased (increase in western blot and cytosolic in lesion skin); PMID 29290690
- RPS6KA3 (ribosomal protein S6 kinase A3): T577-p increased (increase in western blot and in nuclei in lesion skin); S386-p decreased (increase in western blot and cytosolic in lesion skin); PMID 29290690
